Organism: Homo sapiens

Complexes listed under this subunit:
1. [this subunit] x10 [PDB; PDB:8as5, PDB:8ah2, PDB:2p1b, PDB:5ehd]
2. B23-NPM3 complex: NPM3, [this subunit], CLEC2D [Compleat; PMID 15596447]
3. ARF-Mule complex: [this subunit], HUWE1, CDKN2A [CORUM, Compleat; PMID 15989956]
4. CTCF-nucleophosmin complex: [this subunit], CTCF [CORUM, Compleat; PMID 14759373]
5. HT_DM_Cluster64: NPM3, [this subunit], EEF2, FKBP1A, FKBP1B, NPM2, ITPA, GRHPR [Compleat; PMID 22036573]

Subunit: NPM1